BOLA3-DT (Homo sapiens): relations recorded in Comparative Toxicogenomics Database

BOLA3-DT is affected by acrylamide [PMID 32763439]; aristolochic acid A [PMID 33212167]; cisplatin [PMID 27392435]; leflunomide [PMID 28988120]; valproic acid [PMID 23179753, 25979313].